Exchange in Mycobacterium tuberculosis H37Rv
Subsystem of OptFlux repository model iNJ661m, a genome-scale metabolic model of Mycobacterium tuberculosis H37Rv. It holds 99 reactions.

- 4-Hydroxy-benzyl-alcohol [extracellular] <=> 4-Hydroxy-benzyl-alcohol [cytoplasm]. 4 hydroxy benzoate transport via diffusion extracellular to cytoplasm, no gene assigned.
- 4-Hydroxy-benzyl-alcohol => 4-Hydroxy-benzyl alcohol in the extracellular. 4 Hydroxy benzyl alcohol exchange, no gene assigned.
- acetyl-cystine-bimane => Acetyl-cystine-bimane in the extracellular. acetyl cystine bimane exchange, no gene assigned.
- beta-Alanine => Beta-Alanine in the extracellular. beta Alanine exchange, no gene assigned.
- D-Arabinose => D Arabinose C5H10O5 in the extracellular. D Arabinose exchange, no gene assigned.
- ATP => ATP C10H12N5O13P3 in the extracellular. ATP exchange, no gene assigned.
- bimane => Bimane in the extracellular. bimane exchange, no gene assigned.
- Choline => Choline C5H14NO in the extracellular. Choline exchange, no gene assigned.
- Carbon-monoxide => Carbon monoxide in the extracellular. Carbon monoxide exchange, no gene assigned.
- Coenzyme-A => CoA in the extracellular. Coenzyme A exchange, no gene assigned.
- Co2 => Co2+ in the extracellular. Co2 exchange, no gene assigned.
- Cu2 <=> Copper in the extracellular. Cu2 exchange, no gene assigned.
- Fe2 => Fe2+ in the extracellular. Fe2 exchange, no gene assigned.
- Fe3 <=> Iron (Fe3+) in the extracellular. Fe3 exchange, no gene assigned.
- Glycine-betaine => Glycine betaine in the extracellular. Glycine betaine exchange, no gene assigned.
- Glycerol-3-phosphate => Glycerol 3-phosphate in the extracellular. Glycerol 3 phosphate exchange, no gene assigned.
- Reduced-glutathione => Reduced glutathione in the extracellular. Reduced glutathione exchange, no gene assigned.
- H2 => Hydrogen in the extracellular. H2 exchange, no gene assigned.
- carbonic-acid <=> Carbonic acid in the extracellular. carbonic acid exchange, no gene assigned.
- Hydrogen-sulfide => Hydrogen sulfide in the extracellular. Hydrogen sulfide exchange, no gene assigned.
- H <=> H+ in the extracellular. H exchange, no gene assigned.
- Hexadecanoate-n-C160 => Hexadecanoate (n-C16:0) in the extracellular. Hexadecanoate n C160 exchange, no gene assigned.
- Indole-3-acetaldehyde => Indole 3 acetaldehyde C10H9NO in the extracellular. Indole 3 acetaldehyde exchange, no gene assigned.
- potassium <=> Potassium in the extracellular. K exchange, no gene assigned.
- Lactose => Lactose C12H22O11 in the extracellular. Lactose exchange, no gene assigned.
- Maltose => Maltose C12H22O11 in the extracellular. Maltose exchange, no gene assigned.
- magnesium => Magnesium in the extracellular. Mg exchange, no gene assigned.
- Nitric-oxide => Nitric oxide in the extracellular. Nitric oxide exchange, no gene assigned.
- octadecanoate-n-C180 => Octadecanoate (n-C18:0) in the extracellular. octadecanoate n C180 exchange, no gene assigned.
- Phenylacetic-acid => Phenylacetic acid in the extracellular. Phenylacetic acid exchange, no gene assigned.
- phthiocerol-dimycocerosate-A-Mtb => Phthiocerol dimycocerosate A (Mtb) in the extracellular. phthiocerol dimycocerosate A Mtb exchange, no gene assigned.
- phenol-palmitic-acid => Phenol palmitic acid in the extracellular. phenol palmitic acid exchange, no gene assigned.
- Propionate-n-C30 => Propionate (n-C3:0) in the extracellular. Propionate exchange, no gene assigned.
- phenol-phthiocerol-dimycocerosate-Mtb => Phenol phthiocerol dimycocerosate (Mtb) in the extracellular. phenol phthiocerol dimycocerosate Mtb exchange, no gene assigned.
- tetradecanoate-n-C140 => Tetradecanoate (n-C14:0) in the extracellular. tetradecanoate n C140 exchange, no gene assigned.
- Glycolaldehyde [extracellular] <=> Glycolaldehyde [cytoplasm]. Glycoaldehydye reversible transport, no gene assigned.
- 0.001681 acyl-phosphatidylinositol-mannoside-tuberculosis + 0.001488 acyl-phosphatidylinositol-mannoside-di-mannose-tuberculosis + 0.001335 acyl-phosphatidylinositol-mannoside-tri-mannose-tuberculosis + 0.001211 acyl-phosphatidylinositol-mannoside-tetra-mannose-tuberculosis + 0.001274 di-acyl-phosphatidylinositol-mannoside-di-mannose-tuberculosis + 0.002076 phosphatidylinositol-mannoside-tuberculosis + 0.00179 phosphatidylinositol-mannoside-di-mannose-tuberculosis + 0.001573 phosphatidylinositol-mannoside-tri-mannose-tuberculosis + 0.001403 phosphatidylinositol-mannoside-tetra-mannose-tuberculosis + 0.001266 phosphatidylinositol-mannoside-penta-mannose-tuberculosis + 0.001154 phosphatidylinositol-mannoside-hexa-mannose-tuberculosis + 0.230181 N-Acetyl-D-glucosamine-1-phosphate + 0.405957 L-Alanine + 0.139026 AMP + 0.000731 arabinan-arabinofuranose-galactofuranosyl-30-rhamanosyl-N-acetylglucosamyl-undecaprenyl-diphosphate-M-tb + 0.015676 Arachidic-acid + 0.120416 L-Arginine + 0.047699 L-Asparagine + 0.120308 L-Aspartate + 60 ATP + 0.005859 cardiolipin-dihexadecanoyl-dimethylstearoyl + 0.250951 CMP + 0.022 L-Cysteine + 0.003492 dAMP + 0.006663 dCMP + 1e-06 decaprenylphosphoryl-beta-D-arabinofuranose + 1e-06 decaprenylphosphoryl-beta-D-5-phosphoribose + 0.006659 dGMP + 1e-06 7-8-Dihydrofolate + 0.003653 dTMP + 0.001498 iron-III-chelated-carboxymycobactin-T-R8-carbon-final-carbon-is-carboxyl-group + 1e-06 FMN + 0.055474 D-Galactose + 1e-06 D-Glucosamine-6-phosphate + 0.163152 D-Glucose + 0.05812 L-Glutamine + 0.090007 L-Glutamate + 0.335808 Glycine + 0.025359 Glycerol + 0.243651 GMP + 60 H2O + 0.235152 Hexadecanoate-n-C160 + 0.01094 Hexadecenoate-n-C161 + 0.058352 hexacosanoate-n-C260 + 0.040617 L-Histidine + 1e-06 Hydroxymethylbilane + 0.087731 L-Isoleucine + 1e-06 potassium + 0.003338 keto-mycolate-2-cyclopropanated-rings + 0.204706 L-Leucine + 0.03909 L-Lysine + 0.095065 D-Mannose + 0.00784 methyl-behenic-acid + 0.001402 mycobactin-S + 0.034889 L-Methionine + 0.001184 phenolic-glycolipid-Mtb + 0.003291 keto-mycolate-1-cyclopropanated-rings + 0.003365 methoxy-mycolate-1-cyclopropanated-ring + 0.095802 10-methylstearic-acid + 1e-06 Menaquinol-8 + 0.011003 mycolate-2-cyclopropanated-rings + 1e-06 Sodium + 1e-06 Nicotinamide-adenine-dinucleotide + 1e-06 Nicotinamide-adenine-dinucleotide-phosphate + 0.034837 octadecanoate-n-C180 + 0.009849 octadecenoate-n-C181 + 0.006798 1-2-sn-glycerol-3-phosphate + 0.00724 1-2-dihexadecanoyl-sn-glycerol-3-phosphate + 0.006407 1-2-sn-glycerol-3-phosphate + 1e-06 Pantetheine-4-phosphate + 0.001251 penta-acyl-trehalose + 0.000273 phthiocerol-dimycocerosate-A-Mtb + 0.004061 phosphatidylethanolamine-dihexadecanoyl-n-C160 + 0.01885 peptidoglycan-subunit-for-Mycobacterium-tuberculosis + 0.01885 peptidoglycan-subunit-for-Mycobacterium-tuberculosis + 0.00613 Phosphatidylglycerol-hexadecanoyl-methylstearoyl + 0.006487 Phosphatidylglycerol-dihexadecanoyl-n-C160 + 0.00581 Phosphatidylglycerol-dimethylstearoyl-C190 + 0.006453 phenol-palmitic-acid + 0.048102 L-Phenylalanine + 1e-06 Protoheme + 0.000263 phenol-phthiocerol-dimycocerosate-Mtb + 0.138034 L-Proline + 1e-06 Quinolinate + 0.021723 D-Ribose + 1e-06 Riboflavin + 0.143397 L-Serine + 0.001137 sulfonated-tetra-acyl-trehalose + 0.001176 tetra-acyl-trehalose + 1e-06 5-6-7-8-Tetrahydrofolate + 1e-06 Thiamin + 0.135712 L-Threonine + 0.001106 tetramycolyl-hexaarabinoside-tdm1-tdm2-tre-Mtb + 0.0011 tetramycolyl-hexaarabinoside-tdm1-tdm3-tre-Mtb + 0.001104 tetramycolyl-hexaarabinoside-tdm1-tdm4-tre-Mtb + 0.001097 tetramycolyl-hexaarabinoside-tdm2-tdm3-tre-Mtb + 0.006491 alpha-alpha-Trehalose-6-phosphate + 0.00797 Trehalose + 0.006474 trehalose-2-sulfate + 0.020124 L-Tryptophan + 0.012193 tetradecanoate-n-C140 + 0.031756 L-Tyrosine + 0.001008 Undecaprenyl-diphospho-N-acetylmuramoyl-N-acetylglucosamine-L-alanyl-D-glutamyl-L-lysyl-D-alanyl-D-alanine + 0.001008 Undecaprenyl-diphospho-N-acetylmuramoyl-N-acetylglucosamine-L-alanyl-gamma-D-glutamyl-L-lysyl-D-alanyl-D-alanine + 0.000986 Undecaprenyl-diphospho-N-acetylmuramoyl-N-acetylglucosamine-L-ala-D-glu-meso-2-6-diaminopimeloyl-D-ala-D-ala + 0.002793 UDP-N-acetylmuramate + 1e-06 Undecaprenyl-diphosphate + 0.000977 Undecaprenyl-diphospho-N-glycolylmuramoyl-N-acetylglucosamine-L-ala-D-glu-meso-2-6-diaminopimeloyl-D-ala-D-ala + 0.131604 UMP + 0.205827 L-Valine => 60 ADP + 60 H + 60 Phosphate in the cytoplasm. biomass composition for Mycobacterium tuberculosis v 01   60 atp, no gene assigned.
- octanoate-n-C80 => Octanoate (n-C8:0) in the extracellular. Octanoate exchange, no gene assigned.
- Decanoate-n-C100 => Decanoate (n-C10:0) in the extracellular. Decanoate exchange, no gene assigned.
- Dodecanoate-n-C120 => Dodecanoate (n-C12:0) in the extracellular. Dodecanoate exchange, no gene assigned.
- Hexadecenoate-n-C161 => Hexadecenoate (n-C16:1) in the extracellular. Hexadecenoate exchange, no gene assigned.
- octadecenoate-n-C181 => Octadecenoate (n-C18:1) in the extracellular. Octadecenoate exchange, no gene assigned.
- Arachidic-acid => Arachidic acid in the extracellular. Arachidic acid exchange, no gene assigned.
- tetracosanoate-n-C240 => Tetracosanoate n C240 C24H47O2 in the extracellular. Tetracosanoate exchange, no gene assigned.
- hexacosanoate-n-C260 => Hexacosanoate n C260 C26H51O2 in the extracellular. Hexacosanoate exchange, no gene assigned.
Boundary reactions, extracellular, leaves the system: D-Alanine; L-Alanine; L-Arabinose; L-Arginine; L-Asparagine; L-Aspartate; CO2; L-Carnitine; Cytidine; Ethanolamine; Fumarate; D-Galactose; Glycolaldehyde; Glycine; L-Histidine; L-Isoleucine; L-Lactate; L-Leucine; L-Lysine; L-Malate; Maltoheptaose; Methanol; L-Methionine; Nitrite; Nitrate; Ornithine; L-Phenylalanine; L-Proline; Pyruvate; D-Ribose; D-Serine; L-Serine; Shikimate; Succinate; L-tartrate; L-Threonine; Trehalose; L-Tryptophan; Thiosulfate; L-Tyrosine; L-Valine; D-Xylose.
Boundary reactions, extracellular, both ways: Calcium; Citrate; Chloride; D-Glucose; L-Glutamate; Glycerol; H2O; Sodium; Ammonium; O2; Phosphate; Sulfate.